Reaction: H2O + p-Nitrophenyl-beta-D-glucuronide <-> D-Glucuronate + p-Nitrophenol (SABIO-RK)
MetaNetX Reaction: MNXR132792

Escherichia coli: beta-glucuronidase (EC 3.2.1.31), uidA (P05804). Source: Rapid evolution of beta-glucuronidase specificity by saturation mutagenesis of an active site loop (PMID 15069062).
  - H2O + p-Nitrophenyl-beta-D-glucuronide => D-Glucuronate + p-Nitrophenol; recombinant; pH 7.6, 37 °C; kcat/Km(p-Nitrophenyl-beta-D-glucuronide) 3.4e+05 ± 2e+04 M^-1 s^-1, Km(p-Nitrophenyl-beta-D-glucuronide) 0.0002 ± 1e-05 M, kcat 68 ± 6 s^-1, concentration(p-Nitrophenyl-beta-D-glucuronide) 1e-05 to 0.001 M
  - p-Nitrophenyl-beta-D-glucuronide + H2O => p-Nitrophenol + D-Glucuronate
  - p-Nitrophenyl-beta-D-glucuronide + H2O => D-Glucuronate + p-Nitrophenol